Organism: Homo sapiens

Ligands in cell-cell communication lists:
NTN1 (Netrin-1): listed by Baccin 2019 (via LIANA), CellChatDB v2, CellPhoneDB v5, CellTalkDB, Cellinker (via LIANA), ConnectomeDB2025, EMBRACE (via LIANA), LIANA consensus, LRdb, NicheNet v1, NicheNet v2, OmniPath ligrecextra, Ramilowski 2015, connectomeDB2020, iTALK; Netrin signalling; cell-cell contact; Signaling by Netrin; ligand-receptor; secreted ligand; literature supported; predicted; PMID 22685302, 9126742, 28710382
NTN4 (Netrin-4): listed by Baccin 2019 (via LIANA), CellTalkDB, Cellinker (via LIANA), ConnectomeDB2025, EMBRACE (via LIANA), LIANA consensus, LRdb, NicheNet v1, NicheNet v2, OmniPath ligrecextra, Ramilowski 2015, connectomeDB2020, iTALK; secreted ligand; inferred from the human pair; literature supported; stimulation; PMID 17174565, 12598531
FLRT2 (Leucine-rich repeat transmembrane protein FLRT2): listed by CellChatDB v2, Cellinker (via LIANA), ConnectomeDB2025, NicheNet v2; UNC5 signalling; cell-cell contact; inferred from the human pair; PMID 27091502, 26633812
FLRT1 (Leucine-rich repeat transmembrane protein FLRT1): listed by CellChatDB v2, Cellinker (via LIANA), NicheNet v2; UNC5 signalling; cell-cell contact; PMID 27091502
FLRT3 (Leucine-rich repeat transmembrane protein FLRT3): listed by CellChatDB v2, Cellinker (via LIANA), NicheNet v2; UNC5 signalling; cell-cell contact; PMID 27091502
CDHR2 (Cadherin-related family member 2): listed by Cellinker (via LIANA), NicheNet v2
KIAA0319L (Dyslexia-associated protein KIAA0319-like protein): listed by Cellinker (via LIANA), NicheNet v2
LRRC4C (Leucine-rich repeat-containing protein 4C): listed by Cellinker (via LIANA), NicheNet v2
LRRN1 (Leucine-rich repeat neuronal protein 1): listed by Cellinker (via LIANA), NicheNet v2
LRRTM2 (Leucine-rich repeat transmembrane neuronal protein 2): listed by Cellinker (via LIANA), NicheNet v2
MPIG6B (Megakaryocyte and platelet inhibitory receptor G6b): listed by Cellinker (via LIANA), NicheNet v2
NTN3 (Netrin-3): listed by ConnectomeDB2025, NicheNet v1; inferred from the human pair; predicted; PMID 10366627
FGFR4 (Fibroblast growth factor receptor 4): listed by Cellinker (via LIANA)

Receptor: UNC5A
Protein name: Netrin receptor UNC5A